A glycan

## Properties
* Mass: 1114
* Composition: (Gal)3 (GlcNAc)3

Name of this glycan: (Gal)3 (GlcNAc)3
KEGG glycan G06273

## Cross-references
* CCSD
* GlyTouCan: G09403OT
* JCGGDB: JCGG-STR012325
